Schematic diagram of molecular mechanisms underlying PA-induced GC metastasis
Palmitate acid promotes gastric cancer metastasis via FABP5/SP1/UCA1 pathway. Jiaomeng Pan, et al. Cancer Cell Int. 2019;19:69. PMC6431020, F5

Schematic diagram of molecular mechanisms underlying PA-induced GC metastasis. Schematic diagram shows that PA enters into GC cell, activates FABP5 and promotes its nuclear transport, which then increases GC cell nuclear protein level of SP1. Consequently, the cellular levels of UCA1 is elevated and both the GC cell migratory and invasion properties are improved

Text mining of the figure suggests these Homo sapiens genes: FABP5, UCA1, SP1
